Pathway figure: Epac promotes cell migration and metastasis in melanoma
Paper: The Role of Epac in Cancer Progression. Nadine Wehbe, et al. Int J Mol Sci. 2020 Sep;21(18):6489. PMC7555121, F5
Automatic matches of the figure's words to Homo sapiens gene names (unchecked): HSPG2, PLCE1, PLCZ1, PLCB1, PLCB2, PLCB3, PLCB4, PLCD1, PLCD3, PLCD4, PLCG1, PLCG2, PIK3CA, PIK3CB, PIK3CD, PIK3CG, PIK3R3, PIK3R4, PIK3R5, PIK3R6, PIK3R1, PIK3R2, RAPGEF3, RAPGEF4, ITPR1, ITPR3, PRRT2, PRKCA, PRKCB, PRKCD, PRKCE, PRKCG, PRKCH, PRKCI, PRKCQ, PRKCZ, PRKD3, NDST1, S100A4, ACTA1, ACTA2, ACTB, ACTC1, ACTG1, ACTG2

Caption: Epac promotes cell migration and metastasis in melanoma. Epac activates PI3K pathway, which promotes tubulin polymerization mediating the translocation of syndecan-2 into lipid rafts. Furthermore, Epac upregulates the expression of NDST-1, resulting in an increase in HS production. Both the translocation of syndecan-2 and the increase in HS production induce cell migration and metastasis. Epac also promotes melanoma cell migration and metastasis via a Ca2+-dependent mechanism. Epac activates phospholipase C (PLC), which catalyzes the breakdown of PIP2 into IP3 and DAG, activating the calcium signaling pathway. Epac can also activate inositol triphosphate (IP3). Activated IP3 bind to its receptor, IP3R1, on the membrane of ER, leading to the release of Ca2+. The increase in intracellular levels of Ca2+ enhances the interaction between S100A4 and MHCIIA, consequently promoting actin assembly and cell migration/metastasis. DAG: diacylglycerol; ER: endoplasmic reticulum; HS: heparan sulfate; IP3: inositol triphosphate; IP3R1: inositol 1,4,5-triphosphate receptor isoform 1; MHCIIA: myosin heavy chain IIA; NDST-1: N-deacetylase/N-sulfotransferase-1; PIP2: phosphatidylinositol 4,5-bisphosphate; PI3K: phosphoinositide 3-kinase; PKC: protein kinase C.
